Bola1 (MGI:MGI:1916418)
GO-CAM causal activity model. Organism: Mus musculus.

Annotated activities:
- Bola1 has no recorded molecular function [no data found: GO_REF:0000015]
Other statements:
- Bola1 (located in mitochondrion) [high throughput direct assay: PMID 18614015]